Pathway figure: Apolipoprotein E Sets the Stage: Response to Injury Triggers Neuropathology, Including Alzheimer's Disease
Paper: Apolipoprotein E Sets the Stage: Response to Injury Triggers Neuropathology, Including Alzheimer's Disease. Robert W. Mahley, et al. Neuron. ;76(5):871-885. PMC4891195, F10

Caption: (1) Injury to neurons induces the synthesis of apoE. ApoE (apoE4 > apoE3) is susceptible to proteolytic cleavage in neurons, and the neurotoxic fragments that are generated escape the secretory pathway and cause mitochondrial dysfunction and cytoskeletal alterations. This is most likely to occur when apoE4 is expressed (apoE4 > apoE3) due to its abnormal protein conformation (instability and domain interaction). (2) Exogenous apoE, primarily from astrocytes, could cause neuronal injury and could generate neurotoxic fragments by being shunted to the ER/Golgi apparatus, where proteolysis could occur. In addition, exogenous apoE does impact Aβ clearance/deposition. (3) Aβ expression can be induced by injured/stressed neurons, and together with other injurious agents could perpetuate the toxic cycle of injury in neurons. This would include apoE synthesis followed by proteolytic cleavage, toxic fragment formation, and neuropathology.
